MIBiG BGC0000892: caryoynencin

Organism: Burkholderia gladioli BSR3 (NCBI taxon 999541)
Biosynthetic class: other
Locus: CP002599.1, positions 2260844-2274030. Evidence linking the locus to the compound: Knock-out studies; Gene expression correlated with compound production
Annotation: completeness complete, quality questionable.

Compounds
- caryoynencin: C18H16O3, 280.1099 Da; SMILES C#CC#CC#CC#C/C=C/C=C/C(CCCCC(=O)O)O; bioactivity: antibacterial; database ids pubchem:6474912, chemspider:4976794

The experimental validation of function and structure was done in Burkholderia caryophylli strain DSM 50341, not in Burkholderia gladioli BSR3. The accession numbers of the experimentally targeted genes are: KJ815051, KJ815052, KJ815053, KJ815054, KJ815055, KJ815056, KJ815057, KJ815058, KJ815059, KJ815060.

Genes, in cluster order
- bgla_1g20130 (AEA60652.1; 517 aa, - strand): RND efflux system, outer membrane lipoprotein, NodT. predicted role: transport
- bgla_1g20140 (AEA60653.1; 546 aa, - strand): transporter. predicted role: transport
- bgla_1g20150 (AEA60654.1; 362 aa, - strand): secretion protein HlyD. predicted role: transport
- bgla_1g20160 (AEA60655.1; 398 aa, - strand): cytochrome P450. predicted role: biosynthetic, additional; domains p450
- bgla_1g20170 (AEA60656.1; 61 aa, - strand): rubredoxin
- bgla_1g20180 (AEA60657.1; 290 aa, - strand): hypothetical protein
- bgla_1g20190 (AEA60658.1; 324 aa, - strand): delta 12 desaturase. predicted role: biosynthetic, additional; domains PF00561, Abhydrolase_6
- bgla_1g20200 (AEA60659.1; 366 aa, - strand): Fatty acid desaturase
- bgla_1g20210 (AEA60660.1; 107 aa, - strand): polyketide synthase. predicted role: biosynthetic, additional; domain order ACP
- bgla_1g20220 (AEA60661.1; 324 aa, - strand): fatty acid desaturase family protein
- bgla_1g20230 (AEA60662.1; 309 aa, - strand): fatty acid desaturase family protein
- bgla_1g20240 (AEA60663.1; 610 aa, - strand): pyoverdine synthetase. predicted role: biosynthetic, additional; domain order CAL_domain

References: PMID 24898429, PMID 24588891, PMID 8544177